Kim2021 - Development of a Genome-Scale Metabolic Model and Phenome Analysis of the Probiotic Escherichia coli Strain Nissle 1917 (BioModels BIOMD0000001062): Aminobenzoate degradation
Organism: Escherichia coli
1 reaction and 2 genes.
The model assigns no subsystems; reactions are grouped by the KEGG pathway of their KEGG reaction, so a group may be only a fragment of its pathway.

1. 3-hydroxyacyl-CoA dehydratase (3-hydroxybutanoyl-CoA), EC 4.2.1.150, 4.2.1.17, 4.2.1.55
   (S)-3-Hydroxybutanoyl-CoA <-> Crotonoyl-CoA + H2O  (cytosol)
   Genes: fadJ or fadB
   Rhea 26559, 26558; KEGG R03026; MetaNetX MNXR97883

Genes: fadJ, fadB